Increase, Defects in tanning of new cuticle leads to Increase,  pigmentation
Key event relationship 2747, AOP-Wiki
Upstream event: Increase, Defects in tanning of new cuticle
Downstream event: Increase,  pigmentation

Part of:
- Doda decarboxylase leading to mortality (AOP 466)